NFG1 and SFG1 regulate filamentous and invasive growth
GO-CAM causal activity model. Organism: Saccharomyces cerevisiae S288C.
Gene products: NFG1, SFG1

Activities:
1. activity of NFG1 [mutant phenotype: PMID 32665277]
   is causally upstream of or within negative regulation of filamentous growth [mutant phenotype: PMID 32665277]

2. activity of SFG1 [mutant phenotype: PMID 32665277]
   is causally upstream of or within, positive effect (+) invasive filamentous growth [mutant phenotype: PMID 32665277]

3. activity of SFG1 [mutant phenotype: PMID 32665277]
   is causally upstream of or within positive regulation of filamentous growth [mutant phenotype: PMID 32665277]

4. activity of SFG1 [mutant phenotype: PMID 32665277]
   is causally upstream of or within cell-cell adhesion [mutant phenotype: PMID 32665277]